Complex: Caspase-6 complex
Organism: Homo sapiens
Complex Portal accession: CPX-971
Also called: Active MCH2; Caspase-6 tetramer; Casp6 tetramer; Active Caspase-6; Active Casp6
Assembly: Heterotetramer

A cysteine protease complex that specifically cleaves substrates with an aspartic acid residue at position P1 and has a preferred cleavage sequence of Val-Glu-His-Asp-|-. Caspase-6 is an initiator enzyme involved in the activation cascade of caspases responsible for apoptosis execution. Caspase-6 is capable of autoactivation and/or may be activated via proteolytic cleavage by Caspase-3 (CPX-970), Caspase-8 (CPX-975) or Caspase-10 (Q92851). Once activated it cleaves pro-Caspase-2 (P42575), pro-Caspase-8 (Q14790) and pro-Caspase-10 allowing their oligomerization into active Caspase-2 (CPX-969), Caspase-8 and Caspase-10. Caspase-6 induces mitochondrial permeabilisation, which leads to cytochrome c release and activation of the Apotosome (CPX-3762). Caspase-6 plays a role in neurodegenerative disease such as Huntigton disease (HD) and Alzheimer's disease. In HD, a mutant huntingtin (mHTT) protein features expanded polyglutamine repeats at its N-terminus. Caspase-6 is a key processing enzyme responsible for the cleavage of mHTT.

Properties: Heterotetramer that consists of two anti-parallel arranged heterodimers, each one formed by a 18 kDa (p18) and a 11 kDa (p11) subunit. Caspase-6 zymogen is proteolytically cleaved into active subunits. Activation is achieved by dimerisation of each of the proteolytically cleaved protomers.

Gene Ontology: cysteine-type endopeptidase activity (GO:0004197); caspase complex (GO:0008303); positive regulation of apoptotic process (GO:0043065); regulation of mitochondrial outer membrane permeabilization involved in apoptotic signaling pathway (GO:1901028); nucleolus (GO:0005730)

Components:
1. CASP6 processed chain (Caspase-6, UniProt P55212-PRO_0000004609), 2 copies
2. CASP6 processed chain (Caspase-6, UniProt P55212-PRO_0000004611), 2 copies

Disease: Alzheimer's disease [MONDO:0004975]: A dementia that results in progressive memory loss, impaired thinking, disorientation, and changes in personality and mood starting in late middle age and leads in advanced cases to a profound decline in cognitive and physical functioning and is marked histologically by the degeneration of brain neurons especially in the cerebral cortex and by the presence of neurofibrillary tangles and plaques containing beta-amyloid. It is characterized by memory lapses, confusion, emotional instability and progressive loss of mental ability.; Huntington disease [MONDO:0007739]: Huntington disease (HD) is a rare neurodegenerative disorder of the central nervous system characterized by unwanted choreatic movements, behavioral and psychiatric disturbances and dementia.
EC: 3.4.22.59
Reactome: R-HSA-350324, R-HSA-352255
PDB structures: 8eg5, 8eg6, 3p4u, 3qnw, 3s70, 3s8e, 3v6m, 4iyr
Evidence: physical interaction evidence used in manual assertion (ECO:0000353); wwpdb:3p45